UMP biosynthesis via de novo pathway in Pachysolen tannophilus (Yeast)

Class: Pyrimidine metabolism

Sub-pathway: UMP from orotate
Step 2 of 2: Orotidine 5'-phosphate decarboxylase, gene URA3, UniProt O93864, EC 4.1.1.23
  orotidine 5'-phosphate + H(+) = UMP + CO2 [RHEA:11596]
